p-Cymene (cpd03982) in ModelSEED biochemistry

formula C10H14, charge 0, mass 134.0; SMILES Cc1ccc(C(C)C)cc1; InChIKey HFPZCAJZSCWRBC-UHFFFAOYSA-N

Synonyms: 1-isopropyl-4-methylbenzene; 1-methyl-4-(1-methylethyl)benzene; 1-methyl-4-(propan-2-yl)benzene; 1-methyl-4-isopropylbenzene; 4-Isopropyl-1-methylbenzene; 4-Isopropyltoluene; 4-Methyl-1-isopropylbenzene; 4-cymene

KEGG C06575; MetaCyc CPD-1001; ChEBI 28768

Consumed in:
- NADH + O2 + H+ + p-Cymene => H2O + NAD + p-Cumic alcohol (rxn03578, EC 1.14.13.-)
- O2 + 2 H+ + p-Cymene + 2 Reduced-ferredoxins <=> H2O + p-Cumic alcohol + 2 Oxidized-ferredoxins (rxn42816, EC 1.14.15.25)
- O2 + 2 H+ + p-Cymene + 2 reduced [2Fe-2S]-[ferredoxin] <=> H2O + p-Cumic alcohol + 2 oxidized [2Fe-2S]-[ferredoxin] (rxn53181)